References for The G-protein-coupled receptor (GPCR) Family (TC 9.A.14) (part 2 of 2)

Mao, C., P. Xiao, X.N. Tao, J. Qin, Q.T. He, C. Zhang, S.C. Guo, Y.Q. Du, L.N. Chen, D.D. Shen, Z.S. Yang, H.Q. Zhang, S.M. Huang, Y.H. He, J. Cheng, Y.N. Zhong, P. Shang, J. Chen, D.L. Zhang, Q.L. Wang, M.X. Liu, G.Y. Li, Y. Guo, H.E. Xu, C. Wang, C. Zhang, S. Feng, X. Yu, Y. Zhang, and J.P. Sun. (2023). Unsaturated bond recognition leads to biased signal in a fatty acid receptor. Science 380: eadd6220.
Martynowycz, M.W., A. Shiriaeva, X. Ge, J. Hattne, B.L. Nannenga, V. Cherezov, and T. Gonen. (2021). MicroED structure of the human adenosine receptor determined from a single nanocrystal in LCP. Proc. Natl. Acad. Sci. USA 118:.
Maruyama, T., Y. Miyamoto, T. Nakamura, Y. Tamai, H. Okada, E. Sugiyama, T. Nakamura, H. Itadani, and K. Tanaka. (2002). Identification of membrane-type receptor for bile acids (M-BAR). Biochem. Biophys. Res. Commun. 298: 714-719.
Mary, S., M. Damian, M. Louet, N. Floquet, J.A. Fehrentz, J. Marie, J. Martinez, and J.L. Banères. (2012). Ligands and signaling proteins govern the conformational landscape explored by a G protein-coupled receptor. Proc. Natl. Acad. Sci. USA 109: 8304-8309.
Maser, R.L. and J.P. Calvet. (2020). Adhesion GPCRs as a paradigm for understanding polycystin-1 G protein regulation. Cell Signal 72: 109637.
Mathew, D., B. Ataman, J. Chen, Y. Zhang, S. Cumberledge, and V. Budnik. (2005). Wingless signaling at synapses is through cleavage and nuclear import of receptor DFrizzled2. Science 310: 1344-1347.
Mattle, D., B. Kuhn, J. Aebi, M. Bedoucha, D. Kekilli, N. Grozinger, A. Alker, M.G. Rudolph, G. Schmid, G.F.X. Schertler, M. Hennig, J. Standfuss, and R.J.P. Dawson. (2018). Ligand channel in pharmacologically stabilized rhodopsin. Proc. Natl. Acad. Sci. USA. [Epub: Ahead of Print]
Mazella, J. (2022). Deciphering Mechanisms of Action of Sortilin/Neurotensin Receptor-3 in the Proliferation Regulation of Colorectal and Other Cancers. Int J Mol Sci 23:.
McKimmie, C.S., M.D. Singh, K. Hewit, O. Lopez-Franco, M. Le Brocq, S. Rose-John, K.M. Lee, A.H. Baker, R. Wheat, D.J. Blackbourn, R.J. Nibbs, and G.J. Graham. (2013). An analysis of the function and expression of D6 on lymphatic endothelial cells. Blood 121: 3768-3777.
Melyan, Z., E.E. Tarttelin, J. Bellingham, R.J. Lucas, and M.W. Hankins. (2005). Addition of human melanopsin renders mammalian cells photoresponsive. Nature 433: 741-745.
Menon, I., T. Huber, S. Sanyal, S. Banerjee, P. Barré, S. Canis, J.D. Warren, J. Hwa, T.P. Sakmar, and A.K. Menon. (2011). Opsin is a phospholipid flippase. Curr. Biol. 21: 149-153.
Mereu, L., M.K. Morf, S. Spiri, P. Gutierrez, J.M. Escobar-Restrepo, M. Daube, M. Walser, and A. Hajnal. (2020). Polarized epidermal growth factor secretion ensures robust vulval cell fate specification in. Development 147:.
Meyer, R.C., M.M. Giddens, S.A. Schaefer, and R.A. Hall. (2013). GPR37 and GPR37L1 are receptors for the neuroprotective and glioprotective factors prosaptide and prosaposin. Proc. Natl. Acad. Sci. USA 110: 9529-9534.
Minakami, R., F. Katsuki, T. Yamamoto, K. Nakamura, and H. Sugiyama. (1994). Molecular cloning and the functional expression of two isoforms of human metabotropic glutamate receptor subtype 5. Biochem. Biophys. Res. Commun. 199: 1136-1143.
Mishra, S., M.I. Shah, S. Udhaya Kumar, D. Thirumal Kumar, C. Gopalakrishnan, A.M. Al-Subaie, R. Magesh, C. George Priya Doss, and B. Kamaraj. (2021). Network analysis of transcriptomics data for the prediction and prioritization of membrane-associated biomarkers for idiopathic pulmonary fibrosis (IPF) by bioinformatics approach. Adv Protein Chem Struct Biol 123: 241-273.
Miyajima, R., K. Sakai, Y. Otani, T. Wadatsu, Y. Sakata, Y. Nishikawa, M. Tanaka, Y. Yamashita, M. Hayashi, K. Kondo, and T. Hayashi. (2020). Novel Tetrafunctional Probes Identify Target Receptors and Binding Sites of Small-Molecule Drugs from Living Systems. ACS Chem Biol 15: 2364-2373.
Moreno-Salinas, A.L., M. Avila-Zozaya, P. Ugalde-Silva, D.A. Hernández-Guzmán, F. Missirlis, and A.A. Boucard. (2019). Latrophilins: A Neuro-Centric View of an Evolutionary Conserved Adhesion G Protein-Coupled Receptor Subfamily. Front Neurosci 13: 700.
Morra, G., A.M. Razavi, A.K. Menon, and G. Khelashvili. (2022). Cholesterol occupies the lipid translocation pathway to block phospholipid scrambling by a G protein-coupled receptor. Structure 30: 1208-1217.e2.
Morrow JM. and Chang BS. (2015). Comparative Mutagenesis Studies of Retinal Release in Light-Activated Zebrafish Rhodopsin Using Fluorescence Spectroscopy. Biochemistry. 54(29):4507-18.
Mukhopadhyay, S., X. Wen, N. Ratti, A. Loktev, L. Rangell, S.J. Scales, and P.K. Jackson. (2013). The ciliary G-protein-coupled receptor Gpr161 negatively regulates the Sonic hedgehog pathway via cAMP signaling. Cell 152: 210-223.
Murillo-Rodriguez, E., J.C. Pastrana-Trejo, M. Salas-Crisóstomo, and M. de-la-Cruz. (2017). The endocannabinoid system modulating levels of consciousness, emotions and likely dream contents. CNS Neurol Disord Drug Targets. [Epub: Ahead of Print]
Musilova, Z., F. Cortesi, M. Matschiner, W.I.L. Davies, J.S. Patel, S.M. Stieb, F. de Busserolles, M. Malmstrøm, O.K. Tørresen, C.J. Brown, J.K. Mountford, R. Hanel, D.L. Stenkamp, K.S. Jakobsen, K.L. Carleton, S. Jentoft, J. Marshall, and W. Salzburger. (2019). Vision using multiple distinct rod opsins in deep-sea fishes. Science 364: 588-592.
Myers, B.R., L. Neahring, Y. Zhang, K.J. Roberts, and P.A. Beachy. (2017). Rapid, direct activity assays for Smoothened reveal Hedgehog pathway regulation by membrane cholesterol and extracellular sodium. Proc. Natl. Acad. Sci. USA. [Epub: Ahead of Print]
Nakabayashi, K., H. Matsumi, A. Bhalla, J. Bae, S. Mosselman, S.Y. Hsu, and A.J. Hsueh. (2002). Thyrostimulin, a heterodimer of two new human glycoprotein hormone subunits, activates the thyroid-stimulating hormone receptor. J Clin Invest 109: 1445-1452.
Neuhaus, E.M., W. Zhang, L. Gelis, Y. Deng, J. Noldus, and H. Hatt. (2009). Activation of an olfactory receptor inhibits proliferation of prostate cancer cells. J. Biol. Chem. 284: 16218-16225.
Newman, E.A., B.X. Chai, W. Zhang, J.Y. Li, J.B. Ammori, and M.W. Mulholland. (2006). Activation of the melanocortin-4 receptor mobilizes intracellular free calcium in immortalized hypothalamic neurons. J Surg Res 132: 201-207.
Obi, P. and S. Natesan. (2022). Membrane Lipids Are an Integral Part of Transmembrane Allosteric Sites in GPCRs: A Case Study of Cannabinoid CB1 Receptor Bound to a Negative Allosteric Modulator, ORG27569, and Analogs. J Med Chem 65: 12240-12255.
Okada, T. and K. Palczewski. (2001). Crystal structure of rhodopsin: implications for vision and beyond. Curr. Opin. Struct. Biol. 11: 420-426.
Palmisano, I., P. Bagnato, A. Palmigiano, G. Innamorati, G. Rotondo, D. Altimare, C. Venturi, E.V. Sviderskaya, R. Piccirillo, M. Coppola, V. Marigo, B. Incerti, A. Ballabio, E.M. Surace, C. Tacchetti, D.C. Bennett, and M.V. Schiaffino. (2008). The ocular albinism type 1 protein, an intracellular G protein-coupled receptor, regulates melanosome transport in pigment cells. Hum Mol Genet 17: 3487-3501.
Pasricha, N.D., E.S. Lindgren, R. Yan, Y.M. Kuo, M. Chan, A.S. Verkman, T. Chu, P. Yottasan, L. de Souza Goncalves, and O. Cil. (2024). Calcium-sensing receptor (CaSR) modulates ocular surface chloride transport and its inhibition promotes ocular surface hydration. Ocul Surf 34: 30-37.
Passchier, E.M.J., S. Kerst, E. Brouwers, E.M.C. Hamilton, Q. Bisseling, M. Bugiani, Q. Waisfisz, P. Kitchen, L. Unger, M. Breur, L. Hoogterp, S.I. de Vries, T.E.M. Abbink, M.H.P. Kole, R. Leurs, H.F. Vischer, M.S. Brignone, E. Ambrosini, F. Feillet, A.P. Born, L.G. Epstein, H.D. Mansvelder, R. Min, and M.S. van der Knaap. (2023). Aquaporin-4 and GPRC5B: old and new players in controlling brain oedema. Brain 146: 3444-3454.
Pauli, A., M.L. Norris, E. Valen, G.L. Chew, J.A. Gagnon, S. Zimmerman, A. Mitchell, J. Ma, J. Dubrulle, D. Reyon, S.Q. Tsai, J.K. Joung, A. Saghatelian, and A.F. Schier. (2014). Toddler: an embryonic signal that promotes cell movement via Apelin receptors. Science 343: 1248636.
Pennisi, E. (2019). Jeepers, creatures, where''d you get those peepers? Science 364: 520.
Persichilli, C., G. Senczuk, S. Mastrangelo, M. Marusi, J.T. van Kaam, R. Finocchiaro, M. Di Civita, M. Cassandro, and F. Pilla. (2023). Exploring genome-wide differentiation and signatures of selection in Italian and North American Holstein populations. J Dairy Sci. [Epub: Ahead of Print]
Petersen, J., S.C. Wright, D. Rodríguez, P. Matricon, N. Lahav, A. Vromen, A. Friedler, J. Strömqvist, S. Wennmalm, J. Carlsson, and G. Schulte. (2017). Agonist-induced dimer dissociation as a macromolecular step in G protein-coupled receptor signaling. Nat Commun 8: 226.
Philippe, C., F. Wauquier, B. Lyan, V. Coxam, and Y. Wittrant. (2016). GPR40, a free fatty acid receptor, differentially impacts osteoblast behavior depending on differentiation stage and environment. Mol. Cell Biochem 412: 197-208.
Piechnick, R., E. Ritter, P.W. Hildebrand, O.P. Ernst, P. Scheerer, K.P. Hofmann, and M. Heck. (2012). Effect of channel mutations on the uptake and release of the retinal ligand in opsin. Proc. Natl. Acad. Sci. USA 109: 5247-5252.
Pissas, K.P., S. Gründer, and Y. Tian. (2024). Functional expression of the proton sensors ASIC1a, TMEM206, and OGR1 together with BK channels is associated with cell volume changes and cell death under strongly acidic conditions in DAOY medulloblastoma cells. Pflugers Arch 476: 923-937.
Pluznick, J.L., R.J. Protzko, H. Gevorgyan, Z. Peterlin, A. Sipos, J. Han, I. Brunet, L.X. Wan, F. Rey, T. Wang, S.J. Firestein, M. Yanagisawa, J.I. Gordon, A. Eichmann, J. Peti-Peterdi, and M.J. Caplan. (2013). Olfactory receptor responding to gut microbiota-derived signals plays a role in renin secretion and blood pressure regulation. Proc. Natl. Acad. Sci. USA 110: 4410-4415.
Poudel, H. and D.M. Leitner. (2022). Energy Transport in Class B GPCRs: Role of Protein-Water Dynamics and Activation. J Phys Chem B 126: 8362-8373.
Powell, G.T., A. Faro, Y. Zhao, H. Stickney, L. Novellasdemunt, P. Henriques, G. Gestri, E. Redhouse White, J. Ren, W. Lu, R.M. Young, T.A. Hawkins, F. Cavodeassi, Q. Schwarz, E. Dreosti, D.W. Raible, V.S.W. Li, G.J. Wright, E.Y. Jones, and S.W. Wilson. (2024). Cachd1 interacts with Wnt receptors and regulates neuronal asymmetry in the zebrafish brain. Science 384: 573-579.
Pupovac, A. and R. Sluyter. (2016). Roles of extracellular nucleotides and P2 receptors in ectodomain shedding. Cell Mol Life Sci. [Epub: Ahead of Print]
Qi, X., L. Friedberg, R. De Bose-Boyd, T. Long, and X. Li. (2020). Sterols in an intramolecular channel of Smoothened mediate Hedgehog signaling. Nat Chem Biol. [Epub: Ahead of Print]
Qi, X., P. Schmiege, E. Coutavas, and X. Li. (2018). Two Patched molecules engage distinct sites on Hedgehog yielding a signaling-competent complex. Science 362:.
Qiao, A., S. Han, X. Li, Z. Li, P. Zhao, A. Dai, R. Chang, L. Tai, Q. Tan, X. Chu, L. Ma, T.S. Thorsen, S. Reedtz-Runge, D. Yang, M.W. Wang, P.M. Sexton, D. Wootten, F. Sun, Q. Zhao, and B. Wu. (2020). Structural basis of G and G recognition by the human glucagon receptor. Science 367: 1346-1352.
Raddatz, R., A.E. Wilson, R. Artymyshyn, J.A. Bonini, B. Borowsky, L.W. Boteju, S. Zhou, E.V. Kouranova, R. Nagorny, M.S. Guevarra, M. Dai, G.S. Lerman, P.J. Vaysse, T.A. Branchek, C. Gerald, C. Forray, and N. Adham. (2000). Identification and characterization of two neuromedin U receptors differentially expressed in peripheral tissues and the central nervous system. J. Biol. Chem. 275: 32452-32459.
Regan, S.L., J.R. Hufgard, E.M. Pitzer, C. Sugimoto, Y.C. Hu, M.T. Williams, and C.V. Vorhees. (2019). Knockout of latrophilin-3 in Sprague-Dawley rats causes hyperactivity, hyper-reactivity, under-response to amphetamine, and disrupted dopamine markers. Neurobiol Dis 130: 104494. [Epub: Ahead of Print]
Ren, A., C. Moon, W. Zhang, C. Sinha, S. Yarlagadda, K. Arora, X. Wang, J. Yue, K. Parthasarathi, R. Heil-Chapdelaine, G. Tigyi, and A.P. Naren. (2014). Asymmetrical macromolecular complex formation of lysophosphatidic acid receptor 2 (LPA2) mediates gradient sensing in fibroblasts. J. Biol. Chem. 289: 35757-35769.
Ren, L., Z. Jing, F. Xia, J.Z. Zhang, and Y. Li. (2022). Toxic Effect of Fullerene and Its Derivatives upon the Transmembrane β-Adrenergic Receptors. Molecules 27:.
Robertson, N., M. Rappas, A.S. Doré, J. Brown, G. Bottegoni, M. Koglin, J. Cansfield, A. Jazayeri, R.M. Cooke, and F.H. Marshall. (2018). Structure of the complement C5a receptor bound to the extra-helical antagonist NDT9513727. Nature 553: 111-114.
Sagasti, A., O. Hobert, E.R. Troemel, G. Ruvkun, and C.I. Bargmann. (1999). Alternative olfactory neuron fates are specified by the LIM homeobox gene lim-4. Genes Dev. 13: 1794-1806.
Sakamoto, C., M. Fujinoki, M. Kitazawa, and S. Obayashi. (2021). Serotonergic signals enhanced hamster sperm hyperactivation. J Reprod Dev. [Epub: Ahead of Print]
Santos-Carvalho, A., A.R. Álvaro, J. Martins, A.F. Ambrósio, and C. Cavadas. (2014). Emerging novel roles of neuropeptide Y in the retina: from neuromodulation to neuroprotection. Prog Neurobiol 112: 70-79.
Santos-Otte, P., H. Leysen, J. van Gastel, J.O. Hendrickx, B. Martin, and S. Maudsley. (2019). G Protein-Coupled Receptor Systems and Their Role in Cellular Senescence. Comput Struct Biotechnol J 17: 1265-1277.
Sarasola, L.I., C.L. Del Torrent, A. Pérez-Arévalo, J. Argerich, N. Casajuana-Martín, A. Chevigné, V. Fernández-Dueñas, S. Ferré, L. Pardo, and F. Ciruela. (2022). The ADORA1 mutation linked to early-onset Parkinson''s disease alters adenosine A-A receptor heteromer formation and function. Biomed Pharmacother 156: 113896.
Sarkar, A., A. Mitra, and A. Borics. (2023). All-Atom Molecular Dynamics Simulations Indicated the Involvement of a Conserved Polar Signaling Channel in the Activation Mechanism of the Type I Cannabinoid Receptor. Int J Mol Sci 24:.
Sarkar, P. and A. Chattopadhyay. (2020). Cholesterol interaction motifs in G protein-coupled receptors: Slippery hot spots? Wiley Interdiscip Rev Syst Biol Med e1481. [Epub: Ahead of Print]
Schmidt, J.H., R. Herlo, J. Rombach, A.H. Larsen, M. Stoklund, M. Perslev, T.T.E. Nielsen, K.A. Andersen, C.K. Herenbrink, M.D. Lycas, A.L. Ejdrup, N.R. Christensen, J.P. Christensen, M. Salman, F. Herborg, U. Gether, A.S. Hauser, P. Bassereau, D. Perrais, and K.L. Madsen. (2025). Membrane curvature association of amphipathic helix 8 drives constitutive endocytosis of GPCRs. Sci Adv 11: eadv1499.
Sebag, J.A. and P.M. Hinkle. (2009). Regions of melanocortin 2 (MC2) receptor accessory protein necessary for dual topology and MC2 receptor trafficking and signaling. J. Biol. Chem. 284: 610-618.
Sedra, L., J.P. Paluzzi, and A.B. Lange. (2018). Characterization and expression of a long neuropeptide F (NPF) receptor in the Chagas disease vector Rhodnius prolixus. PLoS One 13: e0202425.
Sengupta, P., J.H. Chou, and C.I. Bargmann. (1996). odr-10 encodes a seven transmembrane domain olfactory receptor required for responses to the odorant diacetyl. Cell 84: 899-909.
Shalaeva, D.N., D.A. Cherepanov, M.Y. Galperin, G. Vriend, and A.Y. Mulkidjanian. (2019). G protein-coupled receptors of class A harness the energy of membrane potential to increase their sensitivity and selectivity. Biochim. Biophys. Acta. Biomembr 1861: 183051. [Epub: Ahead of Print]
Shalaeva, D.N., M.Y. Galperin, and A.Y. Mulkidjanian. (2015). Eukaryotic G protein-coupled receptors as descendants of prokaryotic sodium-translocating rhodopsins. Biol Direct 10: 63.
Sharp, E.L., N.J. Davis-Poynter, and H.E. Farrell. (2009). Analysis of the subcellular trafficking properties of murine cytomegalovirus M78, a 7 transmembrane receptor homologue. J Gen Virol 90: 59-68.
Singhal, A., Y. Guo, M. Matkovic, G. Schertler, X. Deupi, E.C. Yan, and J. Standfuss. (2016). Structural role of the T94I rhodopsin mutation in congenital stationary night blindness. EMBO Rep 17: 1431-1440.
Singleton, P.A., S. Chatchavalvanich, P. Fu, J. Xing, A.A. Birukova, J.A. Fortune, A.M. Klibanov, J.G. Garcia, and K.G. Birukov. (2009). Akt-mediated transactivation of the S1P1 receptor in caveolin-enriched microdomains regulates endothelial barrier enhancement by oxidized phospholipids. Circ Res 104: 978-986.
Siu, F.Y., M. He, C. de Graaf, G.W. Han, D. Yang, Z. Zhang, C. Zhou, Q. Xu, D. Wacker, J.S. Joseph, W. Liu, J. Lau, V. Cherezov, V. Katritch, M.W. Wang, and R.C. Stevens. (2013). Structure of the human glucagon class B G-protein-coupled receptor. Nature 499: 444-449.
Sommer, A. and M.A. Lemmon. (2018). Smoothening out the patches. Science 362: 26-27.
Sone, M. and S.J. Orlow. (2007). The ocular albinism type 1 gene product, OA1, spans intracellular membranes 7 times. Exp Eye Res 85: 806-816.
Song, G., D. Yang, Y. Wang, C. de Graaf, Q. Zhou, S. Jiang, K. Liu, X. Cai, A. Dai, G. Lin, D. Liu, F. Wu, Y. Wu, S. Zhao, L. Ye, G.W. Han, J. Lau, B. Wu, M.A. Hanson, Z.J. Liu, M.W. Wang, and R.C. Stevens. (2017). Human GLP-1 receptor transmembrane domain structure in complex with allosteric modulators. Nature 546: 312-315.
Song, H.S., S.H. Lee, E.H. Oh, and T.H. Park. (2009). Expression, solubilization and purification of a human olfactory receptor from Escherichia coli. Curr. Microbiol. 59: 309-314.
Song, K., H. Wang, G.B. Kamm, J. Pohle, F. de Castro Reis, P. Heppenstall, H. Wende, and J. Siemens. (2016). The TRPM2 channel is a hypothalamic heat sensor that limits fever and can drive hypothermia. Science. [Epub: Ahead of Print]
Spannl, S., T. Buhl, I. Nellas, S.A. Zeidan, K.V. Iyer, H. Khaliullina, C. Schultz, A. Nadler, N.A. Dye, and S. Eaton. (2020). Glycolysis regulates Hedgehog signalling via the plasma membrane potential. EMBO. J. 39: e101767.
Speca, D.J., D.M. Lin, P.W. Sorensen, E.Y. Isacoff, J. Ngai, and A.H. Dittman. (1999). Functional identification of a goldfish odorant receptor. Neuron. 23: 487-498.
Stauch, B., L.C. Johansson, J.D. McCorvy, N. Patel, G.W. Han, X.P. Huang, C. Gati, A. Batyuk, S.T. Slocum, A. Ishchenko, W. Brehm, T.A. White, N. Michaelian, C. Madsen, L. Zhu, T.D. Grant, J.M. Grandner, A. Shiriaeva, R.H.J. Olsen, A.R. Tribo, S. Yous, R.C. Stevens, U. Weierstall, V. Katritch, B.L. Roth, W. Liu, and V. Cherezov. (2019). Structural basis of ligand recognition at the human MT melatonin receptor. Nature 569: 284-288.
Suckow, A.T., D. Polidori, W. Yan, S. Chon, J.Y. Ma, J. Leonard, and C.P. Briscoe. (2014). Alteration of the glucagon axis in GPR120 (FFAR4) knockout mice: a role for GPR120 in glucagon secretion. J. Biol. Chem. 289: 15751-15763.
Sukhotnik, I., Y. Ben-Shahar, Y. Pollak, S. Cohen, H. Moran-Lev, T. Koppelmann, and M. Gorenberg. (2021). Intestinal dysmotility after bowel resection in rats is associated with decreased ghrelin and vimentin expression and loss of intestinal cells of Cajal. Am. J. Physiol. Gastrointest Liver Physiol 320: G283-G294.
Sung, T.S., S.B. Moon, B.A. Perrino, K.M. Sanders, and S.D. Koh. (2022). Altered functional responses by PAR1 agonist in murine dextran sodium sulphate-treated colon. Sci Rep 12: 16746.
Sveidahl Johansen, O., T. Ma, J.B. Hansen, L.K. Markussen, R. Schreiber, L. Reverte-Salisa, H. Dong, D.P. Christensen, W. Sun, T. Gnad, I. Karavaeva, T.S. Nielsen, S. Kooijman, C. Cero, O. Dmytriyeva, Y. Shen, M. Razzoli, S.L. O''Brien, E.N. Kuipers, C.H. Nielsen, W. Orchard, N. Willemsen, N.Z. Jespersen, M. Lundh, E.G. Sustarsic, C.M. Hallgren, M. Frost, S. McGonigle, M.S. Isidor, C. Broholm, O. Pedersen, J.B. Hansen, N. Grarup, T. Hansen, A. Kjær, J.G. Granneman, M.M. Babu, D. Calebiro, S. Nielsen, M. Rydén, R. Soccio, P.C.N. Rensen, J.T. Treebak, T.W. Schwartz, B. Emanuelli, A. Bartolomucci, A. Pfeifer, R. Zechner, C. Scheele, S. Mandrup, and Z. Gerhart-Hines. (2021). Lipolysis drives expression of the constitutively active receptor GPR3 to induce adipose thermogenesis. Cell 184: 3502-3518.e33.
Szlenk, C.T., J.B. Gc, and S. Natesan. (2021). Membrane-facilitated receptor access and binding mechanisms of long-acting β2-adrenergic receptor (β2-AR) agonists. Mol Pharmacol. [Epub: Ahead of Print]
Tafesse, F.G., C.P. Guimaraes, T. Maruyama, J.E. Carette, S. Lory, T.R. Brummelkamp, and H.L. Ploegh. (2014). GPR107, a G-protein-coupled receptor essential for intoxication by Pseudomonas aeruginosa exotoxin A, localizes to the Golgi and is cleaved by furin. J. Biol. Chem. 289: 24005-24018.
Takao, D., L. Wang, A. Boss, and K.J. Verhey. (2017). Protein Interaction Analysis Provides a Map of the Spatial and Temporal Organization of the Ciliary Gating Zone. Curr. Biol. 27: 2296-2306.e3.
Tang, M., F. He, L. Ma, P. Liu, J. Wang, and X. Zhu. (2018). Bradykinin Receptors in Ischemic Injury. Curr Neurovasc Res 15: 359-366.
Tang, X., L. Zhang, T. Ma, M. Wang, B. Li, L. Jiang, Y. Yan, and Y. Guo. (2020). Molecular mechanisms that regulate export of the planar cell-polarity protein Frizzled-6 out of the endoplasmic reticulum. J. Biol. Chem. [Epub: Ahead of Print]
Tao, J., M.E. Hildebrand, P. Liao, M.C. Liang, G. Tan, S. Li, T.P. Snutch, and T.W. Soong. (2008). Activation of corticotropin-releasing factor receptor 1 selectively inhibits CaV3.2 T-type calcium channels. Mol Pharmacol 73: 1596-1609.
Thimm, C., L. Erichsen, W. Wruck, and J. Adjaye. (2023). Unveiling Angiotensin II and Losartan-Induced Gene Regulatory Networks Using Human Urine-Derived Podocytes. Int J Mol Sci 24:.
Thor, D. and I. Liebscher. (2023). Adhesion G protein-coupled receptors-Structure and functions. Prog Mol Biol Transl Sci 195: 1-25.
Tian, H., K.M. Gunnison, M.A. Kazmi, T.P. Sakmar, and T. Huber. (2022). FRET sensors reveal the retinal entry pathway in the G protein-coupled receptor rhodopsin. iScience 25: 104060.
Toda, Y., M.C. Ko, Q. Liang, E.T. Miller, A. Rico-Guevara, T. Nakagita, A. Sakakibara, K. Uemura, T. Sackton, T. Hayakawa, S.Y.W. Sin, Y. Ishimaru, T. Misaka, P. Oteiza, J. Crall, S.V. Edwards, W. Buttemer, S. Matsumura, and M.W. Baldwin. (2021). Early origin of sweet perception in the songbird radiation. Science 373: 226-231.
Urizar-Arenaza, I., N. Osinalde, V. Akimov, M. Puglia, L. Candenas, F.M. Pinto, I. Muñoa-Hoyos, M. Gianzo, R. Matorras, J. Irazusta, B. Blagoev, N. Subiran, and I. Kratchmarova. (2019). Phosphoproteomic and Functional Analyses Reveal Sperm-specific Protein Changes Downstream of Kappa Opioid Receptor in Human Spermatozoa. Mol. Cell Proteomics 18: S118-S131.
Utsumi, T., H. Ohta, Y. Kayano, N. Sakurai, and Y. Ozoe. (2005). The N-terminus of B96Bom, a Bombyx mori G-protein-coupled receptor, is N-myristoylated and translocated across the membrane. FEBS J. 272: 472-481.
Vendelin, J., V. Pulkkinen, M. Rehn, A. Pirskanen, A. Räisänen-Sokolowski, A. Laitinen, L.A. Laitinen, J. Kere, and T. Laitinen. (2005). Characterization of GPRA, a novel G protein-coupled receptor related to asthma. Am J Respir Cell Mol Biol 33: 262-270.
Vickery, O.N., C.A. Carvalheda, S.A. Zaidi, A.V. Pisliakov, V. Katritch, and U. Zachariae. (2017). Intracellular Transfer of Na+ in an Active-State G-Protein-Coupled Receptor. Structure. [Epub: Ahead of Print]
von Kügelgen, I. and K. Hoffmann. (2016). Pharmacology and structure of P2Y receptors. Neuropharmacology 104: 50-61.
von Molitor, E., K. Riedel, M. Krohn, R. Rudolf, M. Hafner, and T. Cesetti. (2020). An alternative pathway for sweet sensation: possible mechanisms and physiological relevance. Pflugers Arch 472: 1667-1691.
Wacker, D., S. Wang, J.D. McCorvy, R.M. Betz, A.J. Venkatakrishnan, A. Levit, K. Lansu, Z.L. Schools, T. Che, D.E. Nichols, B.K. Shoichet, R.O. Dror, and B.L. Roth. (2017). Crystal Structure of an LSD-Bound Human Serotonin Receptor. Cell 168: 377-389.e12.
Wang, D., H.M. Stoveken, S. Zucca, M. Dao, C. Orlandi, C. Song, I. Masuho, C. Johnston, K.J. Opperman, A.C. Giles, M.S. Gill, E.A. Lundquist, B. Grill, and K.A. Martemyanov. (2019). Genetic behavioral screen identifies an orphan anti-opioid system. Science 365: 1267-1273.
Wang, J.H., M.J. Hu, X.X. Shao, D. Wei, Y.L. Liu, Z.G. Xu, and Z.Y. Guo. (2018). Cholesterol modulates the binding properties of human relaxin family peptide receptor 3 with its ligands. Arch Biochem Biophys 646: 24-30.
Wang, L., G. Lee, C. Kuei, X. Yao, A. Harrington, P. Bonaventure, T.W. Lovenberg, and C. Liu. (2019). GPR139 and Dopamine D2 Receptor Co-express in the Same Cells of the Brain and May Functionally Interact. Front Neurosci 13: 281.
Wang, L., Y. Iwasaki, K.K. Andra, K. Pandey, A.K. Menon, and P. Bütikofer. (2018). Scrambling of natural and fluorescently tagged phosphatidylinositol by reconstituted G protein-coupled receptor and TMEM16 scramblases. J. Biol. Chem. [Epub: Ahead of Print]
Wang, Y., K. Bugge, B.B. Kragelund, and K. Lindorff-Larsen. (2018). Role of protein dynamics in transmembrane receptor signalling. Curr. Opin. Struct. Biol. 48: 74-82.
Warne, T., P.C. Edwards, A.S. Doré, A.G.W. Leslie, and C.G. Tate. (2019). Molecular basis for high-affinity agonist binding in GPCRs. Science 364: 775-778.
Warpeha, K.M., S. Upadhyay, J. Yeh, J. Adamiak, S.I. Hawkins, Y.R. Lapik, M.B. Anderson, and L.S. Kaufman. (2007). The GCR1, GPA1, PRN1, NF-Y signal chain mediates both blue light and abscisic acid responses in Arabidopsis. Plant Physiol. 143: 1590-1600.
Watson, S.J., A.J. Brown, and N.D. Holliday. (2012). Differential signaling by splice variants of the human free fatty acid receptor GPR120. Mol Pharmacol 81: 631-642.
Weng, W.H., Y.T. Li, and H.J. Hsu. (2017). Activation-Induced Conformational Changes of Dopamine D3 Receptor Promote the Formation of the Internal Water Channel. Sci Rep 7: 12792.
Wescott, M.P., I. Kufareva, C. Paes, J.R. Goodman, Y. Thaker, B.A. Puffer, E. Berdougo, J.B. Rucker, T.M. Handel, and B.J. Doranz. (2016). Signal transmission through the CXC chemokine receptor 4 (CXCR4) transmembrane helices. Proc. Natl. Acad. Sci. USA 113: 9928-9933.
Wise, A., S.M. Foord, N.J. Fraser, A.A. Barnes, N. Elshourbagy, M. Eilert, D.M. Ignar, P.R. Murdock, K. Steplewski, A. Green, A.J. Brown, S.J. Dowell, P.G. Szekeres, D.G. Hassall, F.H. Marshall, S. Wilson, and N.B. Pike. (2003). Molecular identification of high and low affinity receptors for nicotinic acid. J. Biol. Chem. 278: 9869-9874.
Wistrand, M., L. Käll, and E.L. Sonnhammer. (2006). A general model of G protein-coupled receptor sequences and its application to detect remote homologs. Protein. Sci. 15: 509-521.
Woo, D.H., J.Y. Bae, M.H. Nam, H. An, Y.H. Ju, J. Won, J.H. Choi, E.M. Hwang, K.S. Han, Y.C. Bae, and C.J. Lee. (2018). Activation of Astrocytic μ-opioid Receptor Elicits Fast Glutamate Release Through TREK-1-Containing K2P Channel in Hippocampal Astrocytes. Front Cell Neurosci 12: 319.
Wu, H., C. Wang, K.J. Gregory, G.W. Han, H.P. Cho, Y. Xia, C.M. Niswender, V. Katritch, J. Meiler, V. Cherezov, P.J. Conn, and R.C. Stevens. (2014). Structure of a class C GPCR metabotropic glutamate receptor 1 bound to an allosteric modulator. Science 344: 58-64.
Wu, H., D. Wacker, M. Mileni, V. Katritch, G.W. Han, E. Vardy, W. Liu, A.A. Thompson, X.P. Huang, F.I. Carroll, S.W. Mascarella, R.B. Westkaemper, P.D. Mosier, B.L. Roth, V. Cherezov, and R.C. Stevens. (2012). Structure of the human κ-opioid receptor in complex with JDTic. Nature 485: 327-332.
Wu, H., Y. Gao, C. Ma, Q. Shen, J. Wang, M. Lv, C. Liu, H. Cheng, F. Zhu, S. Tian, N. Elshewy, X. Ni, Q. Tan, X. Xu, P. Zhou, Z. Wei, F. Zhang, X. He, and Y. Cao. (2020). A novel hemizygous loss-of-function mutation in ADGRG2 causes male infertility with congenital bilateral absence of the vas deferens. J Assist Reprod Genet. [Epub: Ahead of Print]
Wüller, S., B. Wiesner, A. Löffler, J. Furkert, G. Krause, R. Hermosilla, M. Schaefer, R. Schülein, W. Rosenthal, and A. Oksche. (2004). Pharmacochaperones post-translationally enhance cell surface expression by increasing conformational stability of wild-type and mutant vasopressin V2 receptors. J. Biol. Chem. 279: 47254-47263.
Wyant, G.A., W. Yu, I.P. Doulamis, R.S. Nomoto, M.Y. Saeed, T. Duignan, J.D. McCully, and W.G. Kaelin, Jr. (2022). Mitochondrial remodeling and ischemic protection by G protein-coupled receptor 35 agonists. Science 377: 621-629.
Xiang, M., X. Qian, L. Han, H. Wang, J. Wang, W. Liu, Y. Gu, S. Yao, J. Yang, Y. Zhang, Y. Peng, and Z. Zhang. (2023). Aquaporin-8 ameliorates hepatic steatosis through farnesoid X receptor in obese mice. iScience 26: 106561.
Xu, H., S. Lin, Z. Zhou, D. Li, X. Zhang, M. Yu, R. Zhao, Y. Wang, J. Qian, X. Li, B. Li, C. Wei, K. Chen, T. Yoshimura, J.M. Wang, and J. Huang. (2023). New genetic and epigenetic insights into the chemokine system: the latest discoveries aiding progression toward precision medicine. Cell Mol Immunol 1-38. [Epub: Ahead of Print]
Xu, W., L. Wu, S. Liu, X. Liu, X. Cao, C. Zhou, J. Zhang, Y. Fu, Y. Guo, Y. Wu, Q. Tan, L. Wang, J. Liu, L. Jiang, Z. Fan, Y. Pei, J. Yu, J. Cheng, S. Zhao, X. Hao, Z.J. Liu, and T. Hua. (2022). Structural basis for strychnine activation of human bitter taste receptor TAS2R46. Science 377: 1298-1304.
Xu, W., X. Wang, A.M. Tocker, P. Huang, M.E. Reith, L.Y. Liu-Chen, A.B. Smith Iii, and S. Kortagere. (2016). Functional characterization of a Novel Series of Biased Signaling Dopamine D3 Receptor Agonists. ACS Chem Neurosci. [Epub: Ahead of Print]
Xu, Y.L., R.K. Reinscheid, S. Huitron-Resendiz, S.D. Clark, Z. Wang, S.H. Lin, F.A. Brucher, J. Zeng, N.K. Ly, S.J. Henriksen, L. de Lecea, and O. Civelli. (2004). Neuropeptide S: a neuropeptide promoting arousal and anxiolytic-like effects. Neuron. 43: 487-497.
Yamada, Y., T. Reisine, S.F. Law, Y. Ihara, A. Kubota, S. Kagimoto, M. Seino, Y. Seino, G.I. Bell, and S. Seino. (1992). Somatostatin receptors, an expanding gene family: cloning and functional characterization of human SSTR3, a protein coupled to adenylyl cyclase. Mol Endocrinol 6: 2136-2142.
Yang, Y., Y. Cui, W. Wang, L. Zhang, L. Bufford, S. Sasaki, Z. Fan, and H. Nishimura. (2004). Molecular and functional characterization of a vasotocin-sensitive aquaporin water channel in quail kidney. Am. J. Physiol. Regul Integr Comp Physiol 287: R915-924.
Ye, R.D., S.L. Cavanagh, O. Quehenberger, E.R. Prossnitz, and C.G. Cochrane. (1992). Isolation of a cDNA that encodes a novel granulocyte N-formyl peptide receptor. Biochem. Biophys. Res. Commun. 184: 582-589.
Yee, D.C., M.A. Shlykov, A. Västermark, V.S. Reddy, S. Arora, E.I. Sun, and M.H. Saier, Jr. (2013). The transporter-opsin-G protein-coupled receptor (TOG) superfamily. FEBS J. 280: 5780-5800.
Yeliseev, A. and K. Gawrisch. (2017). Expression and NMR Structural Studies of Isotopically Labeled Cannabinoid Receptor Type II. Methods Enzymol 593: 387-403.
Yeliseev, A.A., K. Zoretich, L. Hooper, W. Teague, L. Zoubak, K.G. Hines, and K. Gawrisch. (2021). Site-selective labeling and electron paramagnetic resonance studies of human cannabinoid receptor CB. Biochim. Biophys. Acta. Biomembr 1863: 183621. [Epub: Ahead of Print]
Yen, Y.C., Y. Li, C.L. Chen, T. Klose, V.J. Watts, C.W. Dessauer, and J.J.G. Tesmer. (2023). Isoform Specific Regulation of Adenylyl Cyclase 5 by Gβγ. bioRxiv.
Yosten, G.L., L.J. Redlinger, and W.K. Samson. (2012). Evidence for an interaction of neuronostatin with the orphan G protein-coupled receptor, GPR107. Am. J. Physiol. Regul Integr Comp Physiol 303: R941-949.
Yuan, S., H.C. Chan, H. Vogel, S. Filipek, R.C. Stevens, and K. Palczewski. (2016). The Molecular Mechanism of P2Y1 Receptor Activation. Angew Chem Int Ed Engl. [Epub: Ahead of Print]
Yuan, S., Z. Hu, S. Filipek, and H. Vogel. (2015). W246(6.48) opens a gate for a continuous intrinsic water pathway during activation of the adenosine A2A receptor. Angew Chem Int Ed Engl 54: 556-559.
Yun, Y., H. Jeong, T. Laboute, K.A. Martemyanov, and H.H. Lee. (2024). Cryo-EM structure of human class C orphan GPCR GPR179 involved in visual processing. Nat Commun 15: 8299.
Zhang, D.L., Y.J. Sun, M.L. Ma, Y.J. Wang, H. Lin, R.R. Li, Z.L. Liang, Y. Gao, Z. Yang, D.F. He, A. Lin, H. Mo, Y.J. Lu, M.J. Li, W. Kong, K.Y. Chung, F. Yi, J.Y. Li, Y.Y. Qin, J. Li, A.R.B. Thomsen, A.W. Kahsai, Z.J. Chen, Z.G. Xu, M. Liu, D. Li, X. Yu, and J.P. Sun. (2018). Gq activity- and β-arrestin-1 scaffolding-mediated ADGRG2/CFTR coupling are required for male fertility. Elife 7:.
Zhang, H., A. Qiao, D. Yang, L. Yang, A. Dai, C. de Graaf, S. Reedtz-Runge, V. Dharmarajan, H. Zhang, G.W. Han, T.D. Grant, R.G. Sierra, U. Weierstall, G. Nelson, W. Liu, Y. Wu, L. Ma, X. Cai, G. Lin, X. Wu, Z. Geng, Y. Dong, G. Song, P.R. Griffin, J. Lau, V. Cherezov, H. Yang, M.A. Hanson, R.C. Stevens, Q. Zhao, H. Jiang, M.W. Wang, and B. Wu. (2017). Structure of the full-length glucagon class B G-protein-coupled receptor. Nature 546: 259-264.
Zhang, J., K. Zhang, Z.G. Gao, S. Paoletta, D. Zhang, G.W. Han, T. Li, L. Ma, W. Zhang, C.E. Müller, H. Yang, H. Jiang, V. Cherezov, V. Katritch, K.A. Jacobson, R.C. Stevens, B. Wu, and Q. Zhao. (2014). Agonist-bound structure of the human P2Y12 receptor. Nature 509: 119-122.
Zhang, K., H. Wu, N. Hoppe, A. Manglik, and Y. Cheng. (2022). Fusion protein strategies for cryo-EM study of G protein-coupled receptors. Nat Commun 13: 4366.
Zhang, K., J. Zhang, Z.G. Gao, D. Zhang, L. Zhu, G.W. Han, S.M. Moss, S. Paoletta, E. Kiselev, W. Lu, G. Fenalti, W. Zhang, C.E. Müller, H. Yang, H. Jiang, V. Cherezov, V. Katritch, K.A. Jacobson, R.C. Stevens, B. Wu, and Q. Zhao. (2014). Structure of the human P2Y12 receptor in complex with an antithrombotic drug. Nature 509: 115-118.
Zhang, L., A.Y. Shih, X.V. Yang, C. Kuei, J. Wu, X. Deng, N.S. Mani, T. Mirzadegan, S. Sun, T.W. Lovenberg, and C. Liu. (2012). Identification of structural motifs critical for epstein-barr virus-induced molecule 2 function and homology modeling of the ligand docking site. Mol Pharmacol 82: 1094-1103.
Zhang, W., Z. Zhang, Y. Zhang, and A.P. Naren. (2017). CFTR-NHERF2-LPA₂ Complex in the Airway and Gut Epithelia. Int J Mol Sci 18:.
Zhang, Y., M.E. Devries, and J. Skolnick. (2006). Structure modeling of all identified G protein-coupled receptors in the human genome. PLoS Comput Biol 2: e13.
Zhang, Z.Y., H.H. Bai, Z. Guo, H.L. Li, Y.T. He, X.L. Duan, Z.W. Suo, X. Yang, Y.X. He, and X.D. Hu. (2019). mGluR5/ERK signaling regulated the phosphorylation and function of glycine receptor α1ins subunit in spinal dorsal horn of mice. PLoS Biol 17: e3000371.
Zhao, L., F. Wei, X. He, A. Dai, D. Yang, H. Jiang, L. Wen, and X. Cheng. (2023). Identification of a carbohydrate recognition motif of purinergic receptors. Elife 12:.
Zhao, L.H., S. Ma, I. Sutkeviciute, D.D. Shen, X.E. Zhou, P.W. de Waal, C.Y. Li, Y. Kang, L.J. Clark, F.G. Jean-Alphonse, A.D. White, D. Yang, A. Dai, X. Cai, J. Chen, C. Li, Y. Jiang, T. Watanabe, T.J. Gardella, K. Melcher, M.W. Wang, J.P. Vilardaga, H.E. Xu, and Y. Zhang. (2019). Structure and dynamics of the active human parathyroid hormone receptor-1. Science 364: 148-153.
Zheng, Z., Z. Qiu, X. Xiong, A. Nie, W. Zhou, H. Qiu, H. Zhao, H. Wu, and J. Guo. (2023). Co-activation of NMDAR and mGluRs controls protein nanoparticle-induced osmotic pressure in neurotoxic edema. Biomed Pharmacother 169: 115917. [Epub: Ahead of Print]
Zhou, C., D. Dhall, N.N. Nissen, C.R. Chen, and R. Yu. (2009). Homozygous P86S mutation of the human glucagon receptor is associated with hyperglucagonemia, alpha cell hyperplasia, and islet cell tumor. Pancreas 38: 941-946.
Zhou, C., X. Dai, Y. Chen, Y. Shen, S. Lei, T. Xiao, T. Bartfai, J. Ding, and M.W. Wang. (2016). G protein-coupled receptor GPR160 is associated with apoptosis and cell cycle arrest of prostate cancer cells. Oncotarget 7: 12823-12839.
Zhu, S., M. Zhang, J.E. Davis, W.H. Wu, K. Surrao, H. Wang, and G. Wu. (2015). A single mutation in helix 8 enhances the angiotensin II type 1a receptor transport and signaling. Cell Signal 27: 2371-2379.
Zou, L., X. Wang, L. Jiang, S. Wang, X. Xiong, H. Yang, W. Gao, M. Gong, C.A. Hu, and Y. Yin. (2017). Molecular cloning, characterization and expression analysis of Frizzled 6 in the small intestine of pigs (Sus scrofa). PLoS One 12: e0179421.